Pancreatic Diseases
Organism: Homo sapiens
Source: DisGeNet, disease

Members (6):
- AGER, ALB, HMOX1, LEPR, POMC, SPP1